Pathway: 2-deoxy-D-ribose 1-phosphate degradation
Organism: Mycoplasmoides pneumoniae (strain ATCC 29342 / M129 / Subtype 1) (Mycoplasma pneumoniae)

Class: Carbohydrate degradation

Sub-pathway: D-glyceraldehyde 3-phosphate and acetaldehyde from 2-deoxy-alpha-D-ribose 1-phosphate
Step 2 of 2: Deoxyribose-phosphate aldolase, gene deoC (MPN_063), UniProt P09924, EC 4.1.2.4
  2-deoxy-D-ribose 5-phosphate = D-glyceraldehyde 3-phosphate + acetaldehyde [RHEA:12821]
  Location: Cytoplasm
  Function: Catalyzes a reversible aldol reaction between acetaldehyde and D-glyceraldehyde 3-phosphate to generate 2-deoxy-D-ribose 5-phosphate.
  Evidence for the pathway: by sequence model
